Pathway: (R)-pantothenate biosynthesis
Organism: Marinomonas sp. (strain MWYL1)

Class: Cofactor biosynthesis

Sub-pathway: (R)-pantoate from 3-methyl-2-oxobutanoate
Step 1 of 2: 3-methyl-2-oxobutanoate hydroxymethyltransferase, gene panB (Mmwyl1_4016), UniProt A6W2I3, EC 2.1.2.11
  (6R)-5,10-methylene-5,6,7,8-tetrahydrofolate + 3-methyl-2-oxobutanoate + H2O = 2-dehydropantoate + (6S)-5,6,7,8-tetrahydrofolate [RHEA:11824]
  Cofactors: Mg(2+)
  Location: Cytoplasm
  Evidence for the pathway: by sequence model

Sub-pathway: beta-alanine from L-aspartate
Step 1 of 1: Aspartate 1-decarboxylase, gene panD (Mmwyl1_1263), UniProt A6VUR3, EC 4.1.1.11
  L-aspartate + H(+) = beta-alanine + CO2 [RHEA:19497]
  Cofactors: pyruvate
  Location: Cytoplasm
  Evidence for the pathway: by sequence model

Sub-pathway: (R)-pantothenate from (R)-pantoate and beta-alanine
Step 1 of 1: Pantothenate synthetase, gene panC (Mmwyl1_4017), UniProt A6W2I4, EC 6.3.2.1
  (R)-pantoate + beta-alanine + ATP = (R)-pantothenate + AMP + diphosphate + H(+) [RHEA:10912]
  Location: Cytoplasm
  Evidence for the pathway: by sequence model
